Nectin1 (MGI:MGI:1926483)
Organism: Mus musculus
Type: Gene Ontology causal activity model

Annotated activities:
- Nectin1 acts causally upstream of or within camera-type eye morphogenesis [PMID 15728677]
- Nectin1 acts causally upstream of or within desmosome organization [PMID 18703497]
- Nectin1 acts causally upstream of or within lens morphogenesis in camera-type eye [PMID 15728677]
- Nectin1 acts causally upstream of or within retina development in camera-type eye (results in development of retina) [PMID 15728677]
- Nectin1 acts causally upstream of or within enamel mineralization [PMID 18703497]
- Nectin1 acts causally upstream of or within iron ion transport (occurs in enamel organ) [PMID 18703497]
- Nectin1 acts causally upstream of or within protein localization to cell junction (primary input Pard3) [PMID 22512338]
- Nectin1 acts causally upstream of or within cell-cell adhesion [PMID 18703497]
- Nectin1 acts causally upstream of or within protein localization to cell junction (primary input Frmd6) [PMID 22512338]
- Nectin1 has protein binding; input Frmd6 [PMID 22512338]
- Nectin1 has signaling receptor activity [PMID 11090177]
Other statements:
- Nectin1 (located in adherens junction (part of ciliary epithelium)) [PMID 15728677]
- Nectin1 (located in adherens junction (part of commissural neuron; part of medulla oblongata floor plate)) [PMID 15328010]
- Nectin1 (located in adherens junction (part of commissural neuron; part of metencephalon floor plate)) [PMID 15328010]
- Nectin1 (located in adherens junction (part of medulla oblongata floor plate; part of CNS neuron (sensu Vertebrata))) [PMID 15328010]
- Nectin1 (located in adherens junction (part of metencephalon floor plate; part of CNS neuron (sensu Vertebrata))) [PMID 15328010]
- Nectin1 (located in adherens junction) [PMID 12515806]
- Nectin1 (located in apical junction complex) [PMID 22512338]
- Nectin1 (located in cell-cell contact zone (part of cochlear inner hair cell; part of organ of Corti)) [PMID 23533177]
- Nectin1 (located in membrane) [PMID 11090177]